Kinetic measurements of one enzymatic reaction
Aspergillus nidulans: Transaminases (aminotransferases) (EC 2.6.1), tdiD (A7XRY8). Source: Terrequinone A biosynthesis through L-tryptophan oxidation, dimerization and bisprenylation (PMID 17704773).
  - forward direction; rate law Michaelis-Menten; recombinant; pH 7.75; kcat 0.003167 ± 0.0003333 s^-1, concentration(L-Tryptophan) 1e-06 to 0.001 M, concentration(unknown compound) 2e-06 to 1e-05 M, concentration(Pyridoxal phosphate) 0.0002 to 0.00025 M, Km(L-Tryptophan) 0.000198 ± 2.6e-05 M

Reaction: L-Tryptophan + Pyridoxal phosphate <-> Pyridoxamine phosphate + Indolepyruvate (SABIO-RK)
MetaNetX Reaction: MNXR172447